Pathway figure: NH2-terminal Propeptide of Type I Procollagen Acts Intracellularly to Modulate Cell Function
Paper: The NH2-terminal Propeptide of Type I Procollagen Acts Intracellularly to Modulate Cell Function. Anush Oganesian, et al. J Biol Chem. ;281(50):38507-38518. PMC3086210, F9
Text mining of the figure suggests these Homo sapiens genes: TGFBR1, SMAD3, SMAD4

Caption: The left side of the diagram depicts the classical TGFβR/Smad pathway. TGFβ1, which interacts initially with a betaglycan co-receptor, activates TGFβRII, which then dimerizes with and phosphorylates TGFβRI. Activated TGFβRI phosphorylates receptor Smad2 and Smad3 (R-Smad-P), which in turn interacts with mediator Smad4. The complex then translocates to the nucleus and activates the promoters of genes with appropriate cis-acting elements, such as Col1a1. The right side of the diagram shows a modified pathway that we propose accounts for the function of N-propeptide (N-prop.). N-propeptide interacts with a homologous bi-dimeric TGFβR-like complex, indicated by quotation marks, in secretory vesicle membranes. “TGFβRI” is capable of phosphorylating only Smad3. “TGFβRI” and “TGFβRII” independently activate PI3K, which in a complex series of steps phosphorylates Akt. We hypothesize that pAkt interacts with pSmad3 and that this complex is then hindered from entering the nucleus and activating transcription, perhaps because of sequestration. The dashed arrows indicate that the latter steps are hypothetical.
